Regulon: YodB regulon
Species: Bacillus subtilis subsp. subtilis str. 168
Database: CollecTF
Regulator gene: O34844, transcriptional repressor

Repressed targets (5):
Operon BSU08240 to BSU08230
  - catE (BSU08240), catechol-2,3-dioxygenase subunit: site TACTTGACGTAAACA at NC_000964.3:897513-897527, DNAse footprinting, EMSA, MALDI-TOF Mass Spectrometry, Multiple sequence alignment (MSA), Northern blot, Site directed mutagenesis, Western blot (quantitative) expression analysis, PMID 20639328
  - catD (BSU08230), catechol-2,3-dioxygenase membrane subunit
- azoJ (BSU19230), FMN-dependent NADH-azoreductase: site TACTATTTGTAAGTA at NC_000964.3:2097007-2097021, Multiple sequence alignment (MSA), PMID 20639328
- noxC (BSU19550), water forming NADH oxidase (nitroreductase): site TACATTTAGTAAGCT at NC_000964.3:2127750-2127764, Multiple sequence alignment (MSA), PMID 20639328
- spxA (BSU11500), redox-sensitive regulator: site TACTTTTTTATAGTA at NC_000964.3:1227594-1227608, Multiple sequence alignment (MSA), PMID 20639328
